Polymicrobial sepsis induced by cecal ligation and puncture (CLP) activates the sympathetic nervous system (SNS) and causes the release of norepinephrine (NE) from the sympathetic fibers in the gut
Mechanism of the inhibitory effect of ghrelin in sepsis. Asha Jacob, et al. Hepat Med. 2010;2:33-38. PMC3846870, F1

Polymicrobial sepsis induced by cecal ligation and puncture (CLP) activates the sympathetic nervous system (SNS) and causes the release of norepinephrine (NE) from the sympathetic fibers in the gut. The NE then enters into the circulation and travels through the portal vein into the liver. While in the liver, NE binds to the α2A-adrenoceptors (α2A-AR) and activates the signaling pathway(s) responsible for the production and release of TNF-α, IL-6 and other pro-inflammatory cytokines from Kupffer cells and thereby produces hepatic dysfunction. Ghrelin, a stomach-derived peptide, reaches the dorsal vagal complex (DVC) in the brain by crossing the blood-brain barrier, stimulates GHSR-1a receptors, activates the vagus nerve and in turn, through the cholinergic pathways, downregulates TNF-α and IL-6 release from macrophages such as Kupffer cells in the liver possibly by increasing cAMP levels and restoring MKP-1. While activating the cholinergic pathway, ghrelin can inhibit the SNS, decrease the release of the sympathetic neurotransmitter, NE, and cause the downregulation of TNF-α and IL-6 from the macrophages. Therefore, ghrelin’s beneficial effect in sepsis by inhibiting the TNF-α and iL-6 release from Kupffer cells in the liver is mediated by the concerted efforts of the sympathetic and the parasympathetic nervous systems.
